Organism: multiple species (generic pathway)

Steps (the source gives no order; links and order are inferred where one step's product is used by another):

Step 1: Dissociation
Inputs: Complex (Signal Peptide/Vasopressin/ Neurophysin/Glycopeptide)
Outputs: Complex (Vasopressin/Neurophysin/ Glycopeptide) + Signal Peptide
Location: endoplasmic reticulum
Catalysed by: Signal Peptidase
Where:
  Complex (Signal Peptide/Vasopressin/ Neurophysin/Glycopeptide) = complex of Signal Peptide, Pro-Vasopressin, Pro-Neurophysin, Glycopeptide
  Signal Peptide: family of Homo sapiens AVP, OXT; Bos taurus OXT; Danio rerio avp, oxt; Gallus gallus AVP; Macaca mulatta OXT; Mus musculus Oxt, Avp; Pan troglodytes AVP, OXT; Rattus norvegicus Oxt, Avp
  Pro-Vasopressin: family of Homo sapiens AVP, OXT; Bos taurus OXT; Danio rerio avp, oxt; Gallus gallus AVP; Macaca mulatta OXT; Mus musculus Oxt, Avp; Pan troglodytes AVP, OXT; Rattus norvegicus Oxt, Avp
  Pro-Neurophysin: family of Homo sapiens AVP, OXT; Bos taurus OXT; Danio rerio avp, oxt; Gallus gallus AVP; Macaca mulatta OXT; Mus musculus Oxt, Avp; Pan troglodytes AVP, OXT; Rattus norvegicus Oxt, Avp
  Glycopeptide: family of Homo sapiens AVP, OXT; Bos taurus OXT; Danio rerio avp, oxt; Gallus gallus AVP; Macaca mulatta OXT; Mus musculus Oxt, Avp; Pan troglodytes AVP, OXT; Rattus norvegicus Oxt, Avp
  Complex (Vasopressin/Neurophysin/ Glycopeptide) = complex of Pro-Neurophysin, Glycopeptide, Pro-Vasopressin
  Signal Peptidase: family of Homo sapiens SEC11C, SEC11A, SPCS3, SPCS2; Anopheles gambiae 1280809, 1273745; Arabidopsis thaliana At5g27430, At4g04200, At1g52600, At2g39960, At3g15710; Bos taurus SPCS1, SEC11C, SEC11A, SPCS2; Caenorhabditis briggsae A0AAE9IXP9; Caenorhabditis elegans spcs-3, sec-11, spcs-2; Canis lupus familiaris SPCS2, SEC11C; Danio rerio sec11a; Dictyostelium discoideum sec11; Drosophila melanogaster Spase25, twr, Spase22-23; Macaca mulatta SPCS1, SEC11A, SEC11C, SPCS3; Monodelphis domestica SPCS3; Mus musculus Sec11a, Arxes1, Sec11c, Spcs2; Neurospora crassa OR74A NCU06677, sec11; Pan troglodytes SPCS3, SEC11A; Rattus norvegicus Spcs2, Sec11c, Sec11a, Arxes1; Saccharomyces cerevisiae S288C SEC11, SPC3; Schizosaccharomyces pombe 972h- spc3, sec11; Xenopus tropicalis spcs3
Next: step 2

Step 2: Transport
Inputs: Complex (Vasopressin/Neurophysin/ Glycopeptide) [endoplasmic reticulum]
Outputs: Complex (Vasopressin/Neurophysin/ Glycopeptide) [exocytic vesicle]
Next: step 3

Step 3: Dissociation
Inputs: Complex (Vasopressin/Neurophysin/ Glycopeptide)
Outputs: Complex (Neurophysin/Glycopeptide) + Pro-Vasopressin
Location: exocytic vesicle
Catalysed by: Endo Peptidase
Where:
  Complex (Neurophysin/Glycopeptide) = complex of Glycopeptide, Pro-Neurophysin
  Endo Peptidase: family of Homo sapiens PREPL, PREP; Arabidopsis thaliana At5g66960, At1g76140; Bos taurus PREPL, PREP; Canis lupus familiaris PREPL, PREP; Deinococcus radiodurans R1 = ATCC 13939 = DSM 20539 DR_2503; Dictyostelium discoideum prep; Drosophila melanogaster CG5355, CG2528; Escherichia coli K-12 ptrB; Gallus gallus PREP, PREPL; Gloeobacter violaceus PCC 7421 glr0129, glr3271, gll0681, gll0625; Leishmania major Q4QHU7; Macaca mulatta PREP, PREPL; Mus musculus Prepl, Prep; Mycobacterium tuberculosis H37Rv ptrBb, Rv0457c; Ornithorhynchus anatinus PREP; Oryza sativa Japonica Group Os01g0108200; Pan troglodytes PREP, PREPL; Pseudomonas aeruginosa PAO1 PA1304; Rattus norvegicus Prep, Prepl; Rhodopirellula baltica SH 1 RB12337; Trypanosoma brucei brucei TREU927 Tb11.52.0003
Next: step 4, step 6

Step 4: Truncation
Inputs: Pro-Vasopressin
Outputs: Pro2-Vasopressin + Complex (Lysine/Arginine)
Location: exocytic vesicle
Catalysed by: Exopeptidase
Where:
  Complex (Lysine/Arginine) = complex of Arginine, Lysine
  Exopeptidase: family of Homo sapiens CPE; Bos taurus CPE; Danio rerio cpe; Macaca mulatta CPE; Monodelphis domestica CPE; Mus musculus Cpe; Pan troglodytes CPE
Next: step 5

Step 5: Truncation
Inputs: Pro2-Vasopressin
Outputs: Glycine + Vasopressin
Location: exocytic vesicle
Catalysed by: Amidating Enzyme
Where:
  Vasopressin: family of Homo sapiens AVP, OXT; Bos taurus OXT; Danio rerio avp, oxt; Gallus gallus AVP; Macaca mulatta OXT; Mus musculus Oxt, Avp; Pan troglodytes AVP, OXT; Rattus norvegicus Oxt, Avp
  Amidating Enzyme: family of Homo sapiens NHLRC3, PAM; Bos taurus PAM; Caenorhabditis briggsae A0AAE9J266; Caenorhabditis elegans pghm-1, pgal-1, pamn-1; Drosophila melanogaster Pal2, Phm, Pal1; Macaca mulatta PAM; Mus musculus Pam; Pan troglodytes NHLRC3, PAM; Rattus norvegicus Pam

Step 6: Dissociation
Inputs: Complex (Neurophysin/Glycopeptide)
Outputs: Glycopeptide + Pro-Neurophysin
Location: exocytic vesicle
Catalysed by: Endo Peptidase
Next: step 7

Step 7: Truncation
Inputs: Pro-Neurophysin
Outputs: Neuropysin + Arginine
Location: exocytic vesicle
Catalysed by: Exopeptidase

Genes (11): AVP, CPE, NHLRC3, OXT, PAM, PREP, PREPL, SEC11A, SEC11C, SPCS2, SPCS3

Name of the pathway: Vasopressin synthesis
PANTHER Pathway P04395

No pathway definition